# verlukast
Type: synthetic organic

Targets:
CysLT1 receptor [CYSLTR1] (antagonist, selective; pIC50 8.0; human; PMID 1666333)
CysLT1 receptor [CYSLTR1] (antagonist, selective; pIC50 8.1; human; PMID 1666333)
OATP2B1 [SLCO2B1] (inhibitor, inhibition; pKi 5.6; human; PMID 22541068)